Solute carrier family 12 member 1 (SLC12A1, UniProt Q13621)

Organism: Homo sapiens

Transport:
Sodium: Extracellular Space => Cytosol; Potassium: Extracellular Space => Cytosol; 2 Chloride ion: Extracellular Space => Cytosol

Function:
Electrically silent transporter system. Mediates sodium and chloride reabsorption. Plays a vital role in the regulation of ionic balance and cell volume